Olfr374 (MGI:MGI:3030208)
GO-CAM causal activity model. Organism: Mus musculus.

Annotated activities:
- Or1ab2 acts causally upstream of or within sensory perception of smell [sequence alignment: PMID 14611657]
- Or1ab2 acts causally upstream of or within G protein-coupled receptor signaling pathway [sequence alignment: PMID 14611657]
- Or1ab2 has olfactory receptor activity [sequence alignment: PMID 14611657]
Other statements:
- Or1ab2 (located in membrane) [sequence alignment: PMID 14611657]